Pathway: riboflavin biosynthesis
Organism: Dehalococcoides mccartyi (strain ATCC BAA-2100 / JCM 16839 / KCTC 5957 / BAV1)

Class: Cofactor biosynthesis

Sub-pathway: riboflavin from 2-hydroxy-3-oxobutyl phosphate and 5-amino-6-(D-ribitylamino)uracil
Step 1 of 2: 6,7-dimethyl-8-ribityllumazine synthase, gene ribH (DehaBAV1_0998), UniProt A5FQE3, EC 2.5.1.78
  (2S)-2-hydroxy-3-oxobutyl phosphate + 5-amino-6-(D-ribitylamino)uracil = 6,7-dimethyl-8-(1-D-ribityl)lumazine + phosphate + 2 H2O + H(+) [RHEA:26152]
  Function: Catalyzes the formation of 6,7-dimethyl-8-ribityllumazine by condensation of 5-amino-6-(D-ribitylamino)uracil with 3,4-dihydroxy-2-butanone 4-phosphate. This is the penultimate step in the biosynthesis of riboflavin.
  Evidence for the pathway: by sequence model
